2-methyl-5-isopropenylcyclohex-2-enone oxime
Homo sapiens, Comparative Toxicogenomics Database, MeSH C540395

2-methyl-5-isopropenylcyclohex-2-enone oxime results in increased expression of mRNA:
- CYP1B1 (PMID 19125687)

Interactions in context:
- CYP1A1 protein results in increased metabolism of 2-methyl-5-isopropenylcyclohex-2-enone oxime (PMID 19125687)
- CYP1B1 protein results in increased metabolism of 2-methyl-5-isopropenylcyclohex-2-enone oxime (PMID 19125687)
- CYP2B6 protein results in increased metabolism of 2-methyl-5-isopropenylcyclohex-2-enone oxime (PMID 19125687)
